Automatic matches of the figure's words to Homo sapiens gene names (unchecked): OPN1LW, FZD4, FZD10, WNT16, FZD5, CTNNB1, FZD6, FZD2, FZD8, FZD1, WNT9B, FZD7, FZD9, WNT7B, WNT1, APC, WNT4, WNT11, WNT6, FZD3, WNT3, WNT5A, WNT3A, AXIN2, WNT8A, WNT9A, WNT8B, WNT2B, WNT2, WNT10A, WNT5B, WNT7A, AXIN1, WNT10B

Caption: β-catenin regulation and function in less contracted and more contracted clubfoot tissues. (A) When Wnt signaling is quiescent, in less contracted tissues, a multiprotein complex phosphorylates amino terminal serine and threonine residues, resulting in β-catenin degradation by a ubiquitin-mediated pathway. (B) Wnt activation, as is the case in contracted clubfoot tissues, inhibits the ubiquitin-mediated degradation of β-catenin, elevating β-catenin protein level. Stabilized β-catenin translocates to the nucleus and binds members of the tcf-lef family, resulting in transcriptional activation. One of the targets in clubfoot is Type III collagen.
Paper: Beta-catenin Mediates Soft Tissue Contracture in Clubfoot. Raymond Poon, et al. Clin Orthop Relat Res. 2009 May;467(5):1180-1185. PMC2664424, F1A
Pathway figure: Beta-catenin regulation and function in less contracted and more contracted clubfoot tissues
